EC 3.4.21.B26: proprotein convertase 5 (BRENDA) (part 2 of 2)
Reaction: cleavage at the RX(K/R)R consensus motif. Release of mature proteins from their proproteins by cleavage of Arg-Xaa-Yaa-Arg-/-Zaa bonds, where Xaa can be any amino acid and Yaa is Arg or Lys.

Protein in Rattus norvegicus: Pcsk5 (P41413) [Stawowy 2004, Stawowy Philip 2005]; studied in [Seidah 2004]
Inhibitors (-) in Rattus norvegicus: decanoyl-Arg-Val-Lys-Arg-chloromethylketone (0.05 mM inhibits PC activity and consequently av cleavage) [Stawowy 2004]; av cleavage not inhibited by the MMP-inhibitor GM6001 and PC5-specific antisense oligonucleotide-3 [Stawowy 2004]; PC5-specific antisense oligonucleotide-1 (inhibits PC activity and consequently av cleavage) [Stawowy 2004]; PC5-specific antisense oligonucleotide-2 (inhibits PC activity and consequently av cleavage, most potent inhibitor) [Stawowy 2004]; Rapamycin (strongly inhibits) [Stawowy Philip 2005]
Localisation in Rattus norvegicus: trans-Golgi network [Stawowy Philip 2005]
Source tissue in Rattus norvegicus: vascular smooth muscle cell [Stawowy 2004]; adrenal cortex [Seidah 2004]; brain [Seidah 2004]; embryo [Seidah 2004]; endothelial cell [Seidah 2004]; GH4-C1 cell [Seidah 2004]; gut [Seidah 2004]; Sertoli cell [Seidah 2004]; testis [Seidah 2004]; artery [Stawowy Philip 2005]; vascular smooth muscle cell (up-regulation of PC5 in proliferating cell nuclear antigen-positive vascular smooth muscle cells following balloon injury) [Stawowy Philip 2005]
Molecular weight in Rattus norvegicus: 117000 Da (SDS-PAGE, soluble PC5 isolated from the medium of GH4-C1 cells infected with the vaccinia virus recombinant) [Seidah 2004]
Purification in Rattus norvegicus: partially purified, DEAE column [Seidah 2004]
Application in Rattus norvegicus: medicine (av endoproteolytic activation is necessary for integrin-mediated adhesion and migration as well as signaling and requires PC5 in vascular smooth muscle cells) [Stawowy 2004]; medicine (crucial role in heart development and in endothelial cells, involved in embryonic bone morphogenesis) [Seidah 2004]; medicine (PC5 is a potential contributor to the initiation, progression, and complications of atherosclerosis and restenosis, targeting PC5 will likely provide novel anti-atherosclerosis strategies) [Stawowy Philip 2005]
Names used in Rattus norvegicus: PC5 [Stawowy 2004, Seidah 2004, Stawowy Philip 2005]; PC5-A [Seidah 2004]; PC5-B [Seidah 2004]; PC5/6 [Seidah 2004]; PC6 [Seidah 2004]

References:
[Stawowy 2004] Stawowy, P.; Kallisch, H.; Veinot, J.P.; Kilimnik, A.; Prichett, W.; Goetze, S.; Seidah, N.G.; Chretien, M.; Fleck, E.; Graf, K. Endoproteolytic activation of av integrin by proprotein convertase PC5 is required for Vascular smooth muscle cell adhesion to vitronectin and integrin-dependent signaling (2004), Circulation, 109, 770-776.
[Seidah 2004] Seidah, N.G.; Chretien, M. Proprotein convertase 5 (2004), Handbook of Proteolytic Enzymes (Barrett, A. J. , Rawlings, N. D. , Woessner, J. F. , Eds. ) Academic Press, 2, 1874-1877.
[Stawowy Philip 2005] Stawowy Philip, S.P.; Fleck Eckar, F.E. Proprotein convertases furin and PC5: targeting atherosclerosis and restenosis at multiple levels (2005), J. Mol. Med., 83, 865-875.